Pathway figure: Oxytocin and Related Peptide Hormones: Candidate Anti-Inflammatory Therapy in Early Stages of Sepsis
Paper: Oxytocin and Related Peptide Hormones: Candidate Anti-Inflammatory Therapy in Early Stages of Sepsis. Syed Faizan Mehdi, et al. Front Immunol. 2022;13:864007. PMC9102389, F3
Possible Mus musculus genes, matched automatically to the figure's text: Oxtr, Cm, Ve

Caption: Simplified cardioprotective signaling pathways of oxytocin. Oxytocin via its G-protein coupled receptors triggers the PLC-β3 pathway and GRKs that cross-activate EGFR while activating their downstream signaling molecules, resulting in the activation of CAMK-AMPK, PKC-ϵ, PI3K/Akt, and pERK1/2 signaling cascades. These signaling cascades mediate cardioprotective functions such as stabilizing electrical activity, alleviating metabolic derangements, and inhibiting inflammation or oxidative stress. AF, atrial fibrillation; Akt, protein kinase B; AMPK, AMP-activated protein kinase; ANP, atrial natriuretic peptide; Ang, Angiotensin; CaMK, Ca2+/calmodulin-dependent protein kinase; EGFR, epidermal growth factor receptor; eNOS, endothelial nitric oxide synthase; ET-1, endothelin-1; GRK, G protein-coupled receptor kinase; HMG-CoA reductase, 3-hydroxy-3-methyl-glutaryl-coenzyme A reductase; HPV, hypoxic pulmonary vasoconstriction; Kv1.5, voltage-gated potassium channel Kv1.5; mKATP C, mitochondrial ATP-dependent potassium channels; OXTR, Oxytocin receptor; PI3K, phosphatidylinositol 3-kinases; PLC-β3, phospholipase C-β3; PKC, protein kinase C; TCA, tricarboxylic acid cycle; VE, ventricular ectopy. [Figure originates and adapted from articles (–)]. The down arrow symbol (↓) refers to decrease i.e. decrease in the pathology mentioned.
